Pathway figure: Mechanisms underlying the protective effect of curcumin against AFB1‑induced hepatic pyroptosis and autophagy inhibition in sheep
Paper: Curcumin modulates hepatic pyroptosis-autophagy crosstalk induced by aflatoxin B1 via rumen microbiota-blood-liver axis. Tongwei Liu, et al. Microbiome. 2026;14(NA). PMC13224419, F9
Possible Homo sapiens genes, matched automatically to the figure's text: TLR4, NLRP3, ATG7, ATG5, GSDMD

Caption: Mechanisms underlying the protective effect of curcumin against AFB1‑induced hepatic pyroptosis and autophagy inhibition in sheep. AFB1 exposure in the rumen induces dysbiosis of the ruminal microbiota, compromises the integrity of the rumen barrier, and facilitates the translocation of bacteria and their metabolites (e.g., lipopolysaccharide, LPS). This process triggers activation of the hepatic TLR4-NF-κB-NLRP3 signaling pathway, thereby promoting pyroptosis in hepatocytes. Co-administration of curcumin with AFB1 promotes the maintenance of ruminal microbiota homeostasis, preserves rumen barrier function, and reduces bacterial translocation. Collectively, these effects inhibit the activation of the TLR4-NF-κB-NLRP3 signaling pathway, thereby inhibiting hepatocyte pyroptosis. In addition, curcumin alleviates AFB1-induced inhibition of autophagy in hepatocytes
